Type: protein
Organism: Homo sapiens

Curated causal relations that act on it:
1. lysophosphatidylserine 14:0(1-) (chemical) up-regulates the activity of [this protein] by chemical activation.
  Evidence (PMID 31160049; Homo sapiens, HEK-293A cell; Ligand-GPCR dataset): Here we systematically quantified ligand-induced interactions between 148 GPCRs and all 11 unique G alpha subunit C-termini. For each receptor, we probed chimeric G alpha subunit activation via a transforming growth factor-alpha (TGF alpha) shedding response in HEK293 cells lacking endogenous Gq/11- and G12/13- signaling.   We defined positive coupling if any member of the subfamily scored LogRAi ≥ -1 and negative coupling if all of the members scored LogRAi < -1 (Figure 3A-B). ROC analysis gives AUC = 0.78 (Figure S4A) when considering high-confidence known coupling data and suggested a threshold of LogRAi ≥ -1.0 for defining true couplings.   The score associated to this interaction has a LogRAi ≥ -1.0.

Regulated entity: GPR174
Identifier: Q9BXC1
Protein name: Probable G protein-coupled receptor 174